camptothecin biosynthesis

Source: MetaCyc pathway diagram

Processes:
1. H+ + trp => CO2 + tryptamine
   catalysed by: tryptophan decarboxylase (needs or is activated by PLP) (inhibited by Hg2+, iodoacetate, borohydride, hydrogen cyanide, phenylhydrazine); AADC; Tdc; L-tryptophan decarboxylase (needs or is activated by PLP) (inhibited by tryptamine); tryptophan decarboxylase (needs or is activated by PLP) (inhibited by D-tryptophan, tryptamine, p-chloromercuribenzoate); PsiD; tryptophan decarboxylase; DDC (needs or is activated by PLP) (inhibited by carbidopa)
2. NADPH + O2 + H+ + loganin => secologanin + NADP+ + 2 H2O
   catalysed by: CYP72A1
3. tryptamine + secologanin => 3-α(S)-strictosidine + H2O
   catalysed by: Str; strictosidine synthase (inhibited by p-chloromercuribenzoate, tryptamine)
4. 3-α(S)-strictosidine => 2 H2O + strictosamide + CO2
5. strictosamide + an unknown oxygen source => pumiloside
6. pumiloside => deoxypumiloside
7. deoxypumiloside => camptothecin

Identifier: PWY-6326
